C1y-C1z:*-O2x:C1b+C1z+C5x-C1b+C1z+C5x; O1a-O2x:*-C1z:C1z-C1z
KEGG reaction class RC01601 (atom-type changes at the reaction centre, the different atoms and the matched atoms)

[Substrate-product pairs]
* 2-Hydroxy-vitamin K / Vitamin K1 epoxide

[Reactions]
* 2-Hydroxy-vitamin K + Oxidized dithiothreitol <=> Vitamin K1 epoxide + Dithiothreitol (R05830)
